MNXR144936: galactosylxylosylprotein 3-beta-galactosyltransferase

Reaction: UDP (MNXM1102130) + G00156 (MNXM730274) = G00155 (MNXM11618) + UDP-D-galactose (MNXM741191)
Not balanced or not checked.
EC numbers: 2.4.1.134 (galactosylxylosylprotein 3-beta-galactosyltransferase)

The same reaction in each source database:
- KEGG R05927: UDP-D-galactose + G00155 <=> UDP + G00156
